MNXR183192: spirilloxanthin,reduced-ferredoxin:oxygen oxidoreductase (spirilloxanthin-2-one-forming)

Reaction: a reduced ferredoxin [iron-sulfur] cluster (MNXM169) + 2-oxospirilloxanthin (MNXM5487) + O2 (MNXM735438) = an oxidized ferredoxin [iron-sulfur] cluster (MNXM178) + 2,2'-dioxospirilloxanthin (MNXM8037) + H2O (WATER)
Not balanced or not checked.

The same reaction in each source database:
- ModelSEED rxn39816 (spirilloxanthin,reduced-ferredoxin:oxygen oxidoreductase (spirilloxanthin-2-one-forming)): O2 + Reducedferredoxin + 2-Ketospirilloxanthin = H2O + Oxidizedferredoxin + 2,2'-Diketospirilloxanthin
